Organism: not recorded
EC: 2.4.2.14
Copies in the complex: 4

## Reactions catalysed
5-Phosphoribosylamine + Pyrophosphate + L-Glutamic acid <=> L-Glutamine + Phosphoribosyl pyrophosphate + Water

Enzyme or complex: Amidophosphoribosyltransferase (PPAT, UniProt F1MV22)